Bulliform_cell, seedling
Zea mays, GreenCells

Tissue: seedling

Published markers (2):
- Zm00001d025361:  -; https://doi.org/10.1016/j.cell.2021.04.014
- Zm00001d016743:  -; https://doi.org/10.1016/j.cell.2021.04.014
